Automatic matches of the figure's words to Homo sapiens gene names (unchecked): HBA1, CSF2, HBM, IL1B, HBE1, HBG1, HBA2, HBZ, HBD, CSF3, HBQ1, HBB, HBG2, TNF

Caption: Potential roles of GM-CSF. (A) and hydroxyurea (B) in regulating leukocyte counts and HbF expression in SCD. (A) In SCD, GM-CSF levels can be increased by chronic inflammation resulting from adhesive interactions among many types of blood cells and endothelial cells, in part perhaps from splenic dysfunction []. GM-CSF likely regulates both leukocyte numbers and HbF expression, and possibly G-CSF production as well. (B) Hydroxyurea, a nitric oxide donor, is shown to increase HbF expression by altering erythroid regeneration kinetics (dotted line) [,] as well as via the cyclic GMP-dependent pathway [,]. Nitric oxide down-regulates GM-CSF production []. Leukocyte reduction by hydroxyurea may be a result of direct inhibition of cell proliferation by inhibiting ribonucleotide reductase, and down-regulation of GM-CSF production via nitric oxide or proinflammatory cytokines (IL-1β, TNFα/β).
Paper: The proinflammatory cytokine GM-CSF downregulates fetal hemoglobin expression by attenuating the cAMP-dependent pathway in sickle cell disease. Tohru Ikuta, et al. Blood Cells Mol Dis. ;47(4):235-242. PMC3223356, F5a
Pathway figure: Proinflammatory cytokine GM-CSF downregulates fetal hemoglobin expression by attenuating the cAMP-dependent pathway in sickle cell disease
